glycine cleavage system transcriptional repressor
KEGG ortholog K03567
Symbol: gcvR

Pathways:
- Biofilm formation - Escherichia coli (map02026)

Functional classification:
- KEGG Orthology (KO) > Brite Hierarchies > Protein families: genetic information processing > Transcription factors
- Transcription factors > Prokaryotic type > Other transcription factors > Others

Genes in model organisms:
- Escherichia coli K-12 MG1655: gcvR
- Pseudomonas aeruginosa PAO1: PA1009

Cross-references:
- COG: COG2716

References:
- Ghrist AC and Stauffer GV. Promoter characterization and constitutive expression of the Escherichia coli gcvR gene. J Bacteriol 180:1803-7 (1998) PMID:9537378
